MNXR108974: cis-2-chloro-4-carboxymethylenebut-2-en-1,4-olide cis-trans-isomerase

Reaction: cis-2-chloro-4-carboxymethylenebut-2-en-1,4-olide (MNXM732937) = trans-2-chloro-4-carboxymethylenebut-2-en-1,4-olide (MNXM732938)
Mass and charge balanced.
Compounds:
- cis-2-chloro-4-carboxymethylenebut-2-en-1,4-olide (MNXM732937; chebi:57681), C6H2ClO4, charge -1, SMILES O=C([O-])/C=C1\C=C(Cl)C(=O)O1
- trans-2-chloro-4-carboxymethylenebut-2-en-1,4-olide (MNXM732938; chebi:57891), C6H2ClO4, charge -1, SMILES O=C([O-])/C=C1/C=C(Cl)C(=O)O1
EC numbers: 5.2.1.10 (2-chloro-4-carboxymethylenebut-2-en-1,4-olide isomerase)

The same reaction in each source database:
- KEGG R04576 (cis-2-chloro-4-carboxymethylenebut-2-en-1,4-olide cis-trans-isomerase): cis-2-Chloro-4-carboxymethylenebut-2-en-1,4-olide <=> trans-2-Chloro-4-carboxymethylenebut-2-en-1,4-olide
- MetaCyc 5.2.1.10-RXN: 2-chloro-cis-dienelactone <= 2-chloro-trans-dienelactone
- Rhea 10924: cis-2-chloro-4-carboxymethylenebut-2-en-1,4-olide = trans-2-chloro-4-carboxymethylenebut-2-en-1,4-olide
- ModelSEED rxn03142 (cis-2-Chloro-4-carboxymethylenebut-2-en-1,4-olide cis-trans-isomerase; 2-chloro-4-carboxymethylenebut-2-en-1,4-olide cis-trans-isomerase; 2-chloro-4-carboxymethylenebut-2-en-1,4-olide isomerase; 2-chlorocarboxymethylenebutenolide isomerase; R04576; chlorodienelactone isomerase; cis-2-Chloro-4-carboxymethylenebut-2-en-1,4-olide; cis-trans-isomerase): cis-2-Chlorodienelactone = trans-2-Chlorodienelactone
